Pathway: L-lysine biosynthesis via DAP pathway
Organism: Lachnospira eligens (strain ATCC 27750 / DSM 3376 / VPI C15-48 / C15-B4) (Eubacterium eligens)

Class: Amino-acid biosynthesis

Sub-pathway: LL-2,6-diaminopimelate from (S)-tetrahydrodipicolinate (aminotransferase route)
Step 1 of 1: LL-diaminopimelate aminotransferase, gene dapL (EUBELI_00672), UniProt C4Z4Y1, EC 2.6.1.83
  (2S,6S)-2,6-diaminopimelate + 2-oxoglutarate = (S)-2,3,4,5-tetrahydrodipicolinate + L-glutamate + H2O + H(+) [RHEA:23988]
  Cofactors: pyridoxal 5'-phosphate
  Function: Involved in the synthesis of meso-diaminopimelate (m-DAP or DL-DAP), required for both lysine and peptidoglycan biosynthesis. Catalyzes the direct conversion of tetrahydrodipicolinate to LL-diaminopimelate.
  Evidence for the pathway: by sequence model
